dermatan sulfate degradation (metazoa)

Source: MetaCyc pathway diagram

Identifier: PWY-6576

Processes:
1. dermatan sulfate => sulfate + N-acetyl-β-D-galactosamine + α-L-idopyranuronate
